Reaction: a (4Z,7Z,10Z,13Z,16Z)-docosapentaenoyl-containing glycerolipid (MNXM146693) + 2 FERRICYTOCHROME-B5 (MNXM726595) + 2 H2O (WATER) = a (7Z,10Z,13Z,16Z)-docosatetraenoyl-containing glycerolipid (MNXM146704) + 2 FERROCYTOCHROME-B5 (MNXM726613) + O2 (MNXM735438)
Not balanced or not checked.
Compounds:
- a (4Z,7Z,10Z,13Z,16Z)-docosapentaenoyl-containing glycerolipid (MNXM146693; chebi:88265), C22H33O*, charge 0, SMILES [*]C(=O)CC/C=C\C/C=C\C/C=C\C/C=C\C/C=C\CCCCC
- FERRICYTOCHROME-B5 (MNXM726595; seedM:cpd27029), C34H30FeN4O4*, charge -1, SMILES [*][Fe-]123N4C5=CC6=C(C=C)C(C)=C(C=C7C(C)=C(CCC(=O)[O-])C(=[N+]71)[CH+]C1=C(CCC(=O)[O-])C(C)=C(C=C4C(C=C)=C5C)N12)N63
- H2O (WATER; mnx:WATER), H2O, charge 0, SMILES [H]O[H]
- a (7Z,10Z,13Z,16Z)-docosatetraenoyl-containing glycerolipid (MNXM146704; chebi:88264), C22H35O*, charge 0, SMILES [*]C(=O)CCCCC/C=C\C/C=C\C/C=C\C/C=C\CCCCC
- FERROCYTOCHROME-B5 (MNXM726613; seedM:cpd27031), C34H30FeN4O4*, charge -2, SMILES [*][Fe-2]123N4C5=CC6=C(C=C)C(C)=C(C=C7C(C)=C(CCC(=O)[O-])C(=[N+]71)[CH+]C1=C(CCC(=O)[O-])C(C)=C(C=C4C(C=C)=C5C)N12)N63
- O2 (MNXM735438; chebi:15379), O2, charge 0, SMILES O=O

The same reaction in each source database:
- ModelSEED: O2 + 2 H+ + 2 FERROCYTOCHROME-B5 + CPD-17363 = 2 H2O + 2 FERRICYTOCHROME-B5 + CPD-17366

Names: acyl-lipid (7-3)-desaturase
EC numbers: 1.14.19.31 (acyl-lipid (7-3)-desaturase)
Source identifiers: ModelSEED rxn42446
MetaNetX MNXR184614
